Terpenoid biosynthesis in Cistus creticus subsp. creticus (Rock rose)

Class: Secondary metabolite biosynthesis

Member: Copal-8-ol diphosphate hydratase, chloroplastic, gene CLS, UniProt E2IHE0, EC 4.2.1.133
  (2E,6E,10E)-geranylgeranyl diphosphate + H2O = 8-hydroxycopalyl diphosphate [RHEA:32703] PMID:20595348
  Cofactors: Mg(2+)
  Location: Plastid, chloroplast
  Evidence for the pathway: experimental (PMID:20595348)
